Curated chemical-gene interactions, Comparative Toxicogenomics Database
Organism: Homo sapiens

The compound results in decreased expression of protein:
- ACTA2, FN1, SMAD3 (PMID 35864199)

Interactions in context:
- the compound inhibits the reaction [TGFB1 protein results in increased expression of ACTA2 protein] (PMID 35864199)
- the compound inhibits the reaction [TGFB1 protein results in increased expression of FN1 protein] (PMID 35864199)
- the compound inhibits the reaction [TGFB1 protein results in decreased activity of PLG protein] (PMID 35864199)
- the compound results in increased activity of and results in increased secretion of PLG protein (PMID 35864199)
- TRPM7 protein affects the reaction [the compound results in increased activity of PLG protein] (PMID 35864199)
- the compound inhibits the reaction [TGFB1 protein results in increased expression of SERPINE1 mRNA] (PMID 35864199)
- the compound inhibits the reaction [TGFB1 protein results in increased secretion of SERPINE1 protein] (PMID 35864199)
- the compound results in decreased expression of and results in decreased secretion of SERPINE1 protein (PMID 35864199)
- the compound inhibits the reaction [TGFB1 protein results in increased phosphorylation of SMAD2 protein] (PMID 35864199)

Effects on cell and tissue processes:
- the compound results in decreased cellular metabolic process, in Lung, Fibroblasts, Cells, Cultured (PMID 35864199)

Compound: (R)-N-(benzimidazol-2-yl)-1,2,3,4-tetrahydro-1-naphthylamine (MeSH C515166)
